digalactosyldiacylglycerol
Rattus norvegicus, Comparative Toxicogenomics Database, MeSH C007388

Effects on cell and tissue processes:
- [1,2-bis(2,4,6-tribromophenoxy)ethane affects lipid metabolic process] which affects the abundance of digalactosyldiacylglycerol, in Serum (PMID 38969211)
